Zpbp2 (MGI:MGI:1916626)
Organism: Mus musculus
Type: Gene Ontology causal activity model

Annotated activities:
- Zpbp2 acts causally upstream of or within lipid catabolic process (occurs in female organism) [mutant phenotype: PMID 29536159]
- Zpbp2 acts causally upstream of or within negative regulation of immunoglobulin production (occurs in female organism; input IgE immunoglobulin complex, circulating) [mutant phenotype: PMID 29536159]
- Zpbp2 acts causally upstream of or within acrosome assembly [mutant phenotype: PMID 17664285]
- Zpbp2 acts causally upstream of or within sphingolipid metabolic process (occurs in plasma) [mutant phenotype: PMID 29536159]
- Zpbp2 acts causally upstream of or within lipid catabolic process (occurs in plasma) [mutant phenotype: PMID 29536159]
- Zpbp2 acts causally upstream of or within sphingolipid metabolic process (occurs in spleen) [mutant phenotype: PMID 29536159]
- Zpbp2 acts causally upstream of or within lipid catabolic process (occurs in spleen) [mutant phenotype: PMID 29536159]
- Zpbp2 acts causally upstream of or within binding of sperm to zona pellucida [direct assay: PMID 21880732]
- Zpbp2 has no recorded molecular function [no data found: GO_REF:0000015]
- Zpbp2 acts causally upstream of or within sphingolipid metabolic process (occurs in liver) [mutant phenotype: PMID 29536159]
- Zpbp2 acts causally upstream of or within lipid catabolic process (occurs in liver) [mutant phenotype: PMID 29536159]
Other statements:
- Zpbp2 (located in acrosomal vesicle) [direct assay: PMID 21880732]
- Zpbp2 (located in cell body (part of sperm)) [direct assay: PMID 21880732]
- Zpbp2 (part of zona pellucida receptor complex) [direct assay: PMID 21880732]